Relations of Homo sapiens CDC6 in PhosphoSitePlus, through Pathway Commons

CDC6 has its phosphorylation controlled by CDK2 [PMID 9889196, 10339564, 14749377, 16153703, 17218276, 18691976 and 23 more]; PLK1 [PMID 21041660].
CDC6 has its state changed by CDK2 [PMID 9889196, 10339564, 11931757, 14749377, 16153703, 17218276 and 24 more].